ModelSEED biochemistry: EC 1.17.5

16 reactions.

caffeine:ubiquinone oxidoreductase (rxn07770): O2 + 2 H+ + Caffeine => H2O + 1,3,7-Trimethyluric acid. EC 1.17.5.-, 1.17.5.2; KEGG R07980; not balanced as written (CI:-2)
R_R07980_c (rxn31538): O2 + 2 H+ + Caffeine => H2O + 1,3,7-Trimethyluric acid. EC 1.17.5.-, 1.17.5.2; KEGG R07980; also called caffeine:ubiquinone oxidoreductase; not balanced as written (CI:-2); obsolete duplicate of rxn07770
phenylacetyl-CoA:quinone oxidoreductase (rxn04999): H2O + 2 Chinone + Phenylacetyl-CoA => 2 Quinol + Phenylglyoxylyl-CoA. EC 1.17.5.1; KEGG R07222
phenylacetyl-CoA dehydrogenase (rxn17148): H2O + Phenylacetyl-CoA + 2 Quinones <=> Phenylglyoxylyl-CoA + 2 Reduced-Quinones. EC 1.17.5.1; MetaCyc 1.17.5.1-RXN; also called phenylacetyl-CoA:acceptor oxidoreductase; phenylacetyl-CoA:quinone oxidoreductase
phenylacetyl-CoA dehydrogenase (rxn35635): Phenylglyoxylyl-CoA + 2 Phytonadiol => H2O + Phenylacetyl-CoA + 2 Vitamin K1. EC 1.17.5.1; MetaCyc 1.17.5.1-RXN; also called phenylacetyl-CoA:acceptor oxidoreductase; phenylacetyl-CoA:quinone oxidoreductase
phenylacetyl-CoA dehydrogenase (rxn35636): H2O + Phenylacetyl-CoA + 2 p-Benzosemiquinone <=> 2 H+ + 2 Quinol + Phenylglyoxylyl-CoA. EC 1.17.5.1; MetaCyc 1.17.5.1-RXN; also called phenylacetyl-CoA:acceptor oxidoreductase; phenylacetyl-CoA:quinone oxidoreductase; not balanced as written (CI:2)
phenylacetyl-CoA dehydrogenase (rxn35637): H2O + Phenylacetyl-CoA + 2 2-Demethylmenaquinone 8 <=> Phenylglyoxylyl-CoA + 2 2-Demethylmenaquinol 8. EC 1.17.5.1; MetaCyc 1.17.5.1-RXN; also called phenylacetyl-CoA:acceptor oxidoreductase; phenylacetyl-CoA:quinone oxidoreductase
phenylacetyl-CoA dehydrogenase (rxn35638): H2O + Phenylacetyl-CoA + 2 Demethylphylloquinone <=> Phenylglyoxylyl-CoA + 2 3-phytyl-1,4-naphtoquinol. EC 1.17.5.1; MetaCyc 1.17.5.1-RXN; also called phenylacetyl-CoA:acceptor oxidoreductase; phenylacetyl-CoA:quinone oxidoreductase
phenylacetyl-CoA dehydrogenase (rxn35639): H2O + Phenylacetyl-CoA + 2 Ubiquinone-8 => Phenylglyoxylyl-CoA + 2 Ubiquinol-8. EC 1.17.5.1; MetaCyc 1.17.5.1-RXN; also called phenylacetyl-CoA:acceptor oxidoreductase; phenylacetyl-CoA:quinone oxidoreductase
phenylacetyl-CoA dehydrogenase (rxn35640): H2O + Phenylacetyl-CoA + 2 Ubiquinone-9 => Phenylglyoxylyl-CoA + 2 ubiquinol(9). EC 1.17.5.1; MetaCyc 1.17.5.1-RXN; also called phenylacetyl-CoA:acceptor oxidoreductase; phenylacetyl-CoA:quinone oxidoreductase
phenylacetyl-CoA dehydrogenase (rxn35641): H2O + Phenylacetyl-CoA + 2 Ubidecarenone => Phenylglyoxylyl-CoA + 2 ubiquinol(10). EC 1.17.5.1; MetaCyc 1.17.5.1-RXN; also called phenylacetyl-CoA:acceptor oxidoreductase; phenylacetyl-CoA:quinone oxidoreductase
unnamed reaction (rxn47476): H2O + Phenylacetyl-CoA + 2 Quinones <=> 2 Phenylglyoxylyl-CoA. EC 1.17.5.1; MetaCyc 1.17.5.1-RXN; not balanced as written (MI:C:17/H:32/N:7/O:14/P:3/R:-8/S:1|CI:-4)
caffeine:ubiquinone oxidoreductase (rxn21903): H2O + Caffeine + Ubiquinones <=> 1,3,7-Trimethyluric acid + Ubiquinols. EC 1.17.5.2; MetaCyc RXN-11523; also called caffeine dehydrogenase
caffeine:ubiquinone oxidoreductase (rxn37082): H2O + Caffeine + Ubiquinone-8 => 1,3,7-Trimethyluric acid + Ubiquinol-8. EC 1.17.5.2; MetaCyc RXN-11523; also called caffeine dehydrogenase
caffeine:ubiquinone oxidoreductase (rxn37083): H2O + Ubiquinone-9 + Caffeine => 1,3,7-Trimethyluric acid + ubiquinol(9). EC 1.17.5.2; MetaCyc RXN-11523; also called caffeine dehydrogenase
caffeine:ubiquinone oxidoreductase (rxn37084): H2O + Caffeine + Ubidecarenone => 1,3,7-Trimethyluric acid + ubiquinol(10). EC 1.17.5.2; MetaCyc RXN-11523; also called caffeine dehydrogenase